dihydromonacolin L acid (cpd32181) in ModelSEED biochemistry

formula C19H31O4, charge -1, mass 323.451; SMILES C[C@@H]1CC[C@@H]2[C@@H](CC[C@@H](O)C[C@@H](O)CC(=O)[O-])[C@@H](C)C=C[C@H]2C1; InChIKey NYKUCCPVLWRDEZ-VCWNUMGPSA-M

Synonyms: (3R,5R)-7-[(1S,2S,4aR,6R,8aS)-2,6-dimethyl-1,2,4a,5,6,7,8,8a-octahydronaphthalen-1-yl]-3,5-dihydroxyheptanoate; dihydromonacolin L acid(1-); dihydromonacolin L carboxylate

MetaCyc CPD-16907; ChEBI 79031

Formed in:
- H2O + Dihydromonacolin L => H+ + dihydromonacolin L acid (rxn41288)
- H2O + CPD-16923 <=> H+ + ACP + dihydromonacolin L acid (rxn42599, EC 3.1.2.31)
- H2O + dihydromonacolin L-[lovastatin nonaketide synthase] <=> H+ + dihydromonacolin L acid + holo-[lovastatin nonaketide synthase] (rxn48692)
Consumed in:
- O2 + Reduced flavin + dihydromonacolin L acid <=> 2 H2O + H+ + Flavin + monacolin L acid (rxn42993, EC 1.14.14.124)
- O2 + Reduced flavin + dihydromonacolin L acid <=> H2O + H+ + Flavin + 3alpha-hydroxy-3,5-dihydromonacolin L acid (rxn47142)
- O2 + dihydromonacolin L acid + reduced [NADPH--hemoprotein reductase] <=> H2O + H+ + 3alpha-hydroxy-3,5-dihydromonacolin L acid + oxidized [NADPH--hemoprotein reductase] (rxn48740)
- O2 + dihydromonacolin L acid + reduced [NADPH--hemoprotein reductase] <=> 2 H2O + H+ + monacolin L acid + oxidized [NADPH--hemoprotein reductase] (rxn51538)